Organism: Bartonella henselae (strain ATCC 49882 / DSM 28221 / CCUG 30454 / Houston 1) (Rochalimaea henselae)

Sub-pathway: AMP from ADP
Step 1 of 1: Adenylate kinase, gene adk (BH10300), UniProt Q6G2Y6, EC 2.7.4.3
  AMP + ATP = 2 ADP [RHEA:12973]
  Location: Cytoplasm
  Evidence for the pathway: by sequence model

Pathway: AMP biosynthesis via salvage pathway (purine metabolism) in Bartonella henselae (strain ATCC 49882 / DSM 28221 / CCUG 30454 / Houston 1) (Rochalimaea henselae).
